RHEA:62184: peregrinol diphosphate = labd-13(16),14-diene-9-ol + diphosphate

Left side:
- peregrinol diphosphate [peregrinol diphosphate(3−)]: CHEBI:138232; formula C20H35O8P2, charge -3; SMILES C/C(=C\COP(=O)([O-])OP(=O)([O-])[O-])CC[C@@]1(O)[C@H](C)CC[C@H]2C(C)(C)CCC[C@@]21C
Right side:
- labd-13(16),14-diene-9-ol: CHEBI:145549; formula C20H34O, charge 0; SMILES C=CC(=C)CC[C@@]1(O)[C@H](C)CC[C@H]2C(C)(C)CCC[C@@]21C
- diphosphate [diphosphate(3−)]: CHEBI:33019; formula HO7P2, charge -3; SMILES O=P([O-])([O-])OP(=O)([O-])O
Reaction SMILES (left to right): [H][C@@]12CC[C@@H](C)[C@](O)(CC/C(C)=C/COP(=O)([O-])OP(=O)([O-])[O-])[C@@]1(C)CCCC2(C)C>>[H][C@@]12CC[C@@H](C)[C@](O)(CCC(=C)C=C)[C@@]1(C)CCCC2(C)C.O=P([O-])([O-])OP(=O)([O-])O
Status: approved, chemically balanced.
Gene Ontology function: GO:0062202 Labd-13(16),14-diene-9-ol synthase activity

Enzymes curated in Swiss-Prot (1 proteins, 1 organisms):
- Vitex agnus-castus (Chaste tree): TPS6, Class I diterpene synthase TPS6, chloroplastic (A0A2K9RFZ9; physiological direction left-to-right; experimental; PMID:29315936)

Literature: PMID:29315936
